Organism: Homo sapiens
Source: PhosphoSitePlus regulatory sites

Modified sites with a known effect (1):
- K1646 sumoylation: RLGSVAVkREQRENH | process: cytoskeletal reorganization | PMID 30516430

Protein: PPL (periplakin)
Protein type: Cytoskeletal; Motility/polarity/chemotaxis
UniProt: O60437
